2,5-Dichloro-carboxymethylenebut-2-en-4-olide (cpd09313) in ModelSEED biochemistry

formula C6HCl2O4, charge -1, mass 207.0; SMILES O=C1O/C(=C(/Cl)C(=O)[O-])C=C1Cl; InChIKey XJQKWSUIZRECMR-ONEGZZNKSA-M

Synonyms: 2,5-dichloro-4-carboxymethylene-but-2-en-4-olide; 2,5-dichloro-trans-dienelactone

KEGG C12834; MetaCyc CPD-10636

Formed in:
- 2-chloro-2-(2,4-dichloro-5-oxofuran-2-yl)acetate <=> H+ + Cl- + 2,5-Dichloro-carboxymethylenebut-2-en-4-olide (rxn46372)
Consumed in:
- Cl- + 2,5-Dichloro-carboxymethylenebut-2-en-4-olide => 2,3,5-Trichloro-cis,cis-muconate (rxn04649, EC 5.5.1.7)
- H2O + 2,5-Dichloro-carboxymethylenebut-2-en-4-olide => H+ + 2,5-Dichloro-4-oxohex-2-enedioate (rxn04650, EC 3.1.1.45)